Organism: Escherichia coli K-12
EC: 1.1.1.290

## Reactions catalysed
4-Phospho-D-erythronate + NAD => NADH + Hydrogen Ion + 2-Oxo-3-hydroxy-4-phosphobutanoic acid

## Function
Involved in oxidoreductase activity, acting on the CH-OH group of donors, NAD or NADP as acceptor. Catalyzes the oxidation of erythronate-4-phosphate to 3- hydroxy-2-oxo-4-phosphonooxybutanoate.

Enzyme or complex: erythronate-4-phosphate dehydrogenase (Erythronate-4-phosphate dehydrogenase, pdxB, UniProt P05459)